ubiquinol oxidase (H(+)-transporting)
Rhea reaction RHEA:30251

Enzyme classification: EC 7.1.1.3, ubiquinol oxidase (H(+)-transporting)
Equation: 2 a ubiquinol + O2 + n H(+)(in) = 2 a ubiquinone + 2 H2O + n H(+)(out)
Participants:
- 2 x a ubiquinol: POLYMER:9566; formula C9H12O4(C5H8)n, charge (0)(0)n; polymer of CHEBI:17976
- O2 [dioxygen]: CHEBI:15379; formula O2, charge 0; SMILES O=O
- n x H(+) [hydron] (inside): CHEBI:15378; formula H, charge 1; SMILES [H+]
- 2 x a ubiquinone: POLYMER:9565; formula C9H10O4(C5H8)n, charge (0)(0)n; polymer of CHEBI:16389
- 2 x H2O [water]: CHEBI:15377; formula H2O, charge 0; SMILES O
- n x H(+) [hydron] (outside): CHEBI:15378; formula H, charge 1; SMILES [H+]
Status: approved, transport across a membrane, chemically balanced.
Gene Ontology function: GO:0009486 cytochrome bo3 ubiquinol oxidase activity
Cross-references: EcoCyc RXN0-5268; MetaCyc RXN0-5268

Enzymes curated in Swiss-Prot (10 proteins, 8 organisms):
- Escherichia coli (strain K12): cyoB, Cytochrome bo(3) ubiquinol oxidase subunit 1 (P0ABI8; experimental; PMID:11017202, PMID:6365921); appB, Cytochrome bd-II ubiquinol oxidase subunit 2 (P26458; curator inference); appC, Cytochrome bd-II ubiquinol oxidase subunit 1 (P26459; curator inference)
- Buchnera aphidicola subsp. Acyrthosiphon pisum (strain APS) (Acyrthosiphon pisum symbiotic bacterium): cyoB, Cytochrome bo(3) ubiquinol oxidase subunit 1 (P57543; by similarity)
- Buchnera aphidicola subsp. Baizongia pistaciae (strain Bp): cyoB, Cytochrome bo(3) ubiquinol oxidase subunit 1 (Q89AA4; by similarity)
- Buchnera aphidicola subsp. Schizaphis graminum (strain Sg): cyoB, Cytochrome bo(3) ubiquinol oxidase subunit 1 (Q8K994; by similarity)
- Escherichia coli O157:H7: cyoB, Cytochrome bo(3) ubiquinol oxidase subunit 1 (P0ABJ0; by similarity)
- Escherichia coli O6:H1 (strain CFT073 / ATCC 700928 / UPEC): cyoB, Cytochrome bo(3) ubiquinol oxidase subunit 1 (P0ABI9; by similarity)
- Pseudomonas aeruginosa (strain ATCC 15692 / DSM 22644 / CIP 104116 / JCM 14847 / LMG 12228 / 1C / PRS 101 / PAO1): cyoB, Cytochrome bo(3) ubiquinol oxidase subunit 1 (Q9I426; by similarity)
- Pseudomonas putida (Arthrobacter siderocapsulatus): cyoB, Cytochrome bo(3) ubiquinol oxidase subunit 1 (Q9WWR2; by similarity)

Literature: PMID:11017202, PMID:15728392
